Organism: Homo sapiens

Regulation collected from pathway and interaction resources:
- MYC (Myc proto-oncogene protein) inhibits [this gene product] [SPIKE; PMID 17093053]
- Signalling regulators without a cited paper, each acts on [this gene product]: C3 [Baccin2019]
- FOXP3 (Forkhead box protein P3) regulates transcription of [this gene product] [HTRIdb; PMID 20554955]
- SIN3A (Paired amphipathic helix protein Sin3a) induces transcription of [this gene product] [GOA; PMID 22783022]
- Binding partners, no direction known: PTCD3 [HPRD, SPIKE; PMID 16169070, 17145710]

Intercellular roles and location: intracellular, peripheral, plasma membrane, receptor, transmembrane

Target: IFITM2
Identifier: Q01629
Protein name: Interferon-induced transmembrane protein 2